Pathway figure: Microarray and Proteomic Analyses of Myeloproliferative Neoplasms with a Highlight on the mTOR Signaling Pathway
Paper: Microarray and Proteomic Analyses of Myeloproliferative Neoplasms with a Highlight on the mTOR Signaling Pathway. Vladan P. Čokić, et al. PLoS One. 2015;10(8):e0135463. PMC4537205, Fig 5
Automatic matches of the figure's words to Homo sapiens gene names (unchecked): PGF, IGF1, RHEB, PTEN, IRS1, RRAGA, CAB39, MAPK1, STK11, PDPK1, MTOR, PRKAA1, DDIT4, AKT2, HIF1A, TSC2, TSC1, VEGFA, RPS6KA1, RPS6KB2, PRKCB, PPP2CA, EIF4B, RPS6, EIF3A, EIF4A1, EIF4G1, EIF4G2, EIF4EBP1, EIF4E2

Caption: (+p) phosphorylation, (-p) dephosphorylation; → stimulation, ┴ inhibition; white boxes represent down-regulated genes, gray boxes unchanged genes, black boxes up-regulated genes vs. HuURNA (corresponding to ), while blue boxes represent none expressed or sporadically expressed genes in MPNs. GFR—growth factor receptors.
